Pathway figure: Protein based pathway mapping of the patient response in the serum to antibiotic treatment
Paper: Application of multiplexed ion mobility spectrometry towards the identification of host protein signatures of treatment effect in pulmonary tuberculosis. Komal Kedia, et al. Tuberculosis (Edinb). 2018 Sep;112:52-61. PMC6181582, Fig. 3
Candidate Homo sapiens genes, from OCR of the figure and alias matching: APOA2, PLTP, APOB, HPT, CD4, SPIC, HPSE, TH, MT-ND1, LUM, ATRN, HRG, APOH, POR, PROC, LCAT, APOE

Caption: Protein based pathway mapping of the patient response in the serum to antibiotic treatment. The GO annotations of 244 significantly altered proteins were extracted from DAVID and after corrected p-value filtering was visualized in Cytoscape to create the interconnected pathway network. Yellow squares: Pathways, spatial proximity indicates similarity in pathways; Red circles: proteins upregulated following 8 weeks of therapy; Blue circles: proteins downregulated following 8 weeks of therapy. Color intensity represents degree of fold change, darker signifying larger fold change. (For interpretation of the references to colour in this figure legend, the reader is referred to the Web version of this article.)
